Reaction: amygdalin beta-glucosidase
KEGG reaction R02985

[Equation]
Prunasin + D-Glucose <=> Amygdalin + H2O

[Compounds]
  H2O (C00001, H2O)
  D-Glucose (C00031, C6H12O6)
  Prunasin (C00844, C14H17NO6)
  Amygdalin (C08325, C20H27NO11)

[Substrate-product pairs]
  Prunasin / Amygdalin (RC00059)
  D-Glucose / Amygdalin (RC00451)

[Pathways]
  Cyanoamino acid metabolism (map00460)
  Metabolic pathways (map01100)
  Biosynthesis of secondary metabolites (map01110)

[Enzymes]
  amygdalin beta-glucosidase (EC 3.2.1.117)
  beta-glucosidase (EC 3.2.1.21)

[Orthologs]
  beta-glucosidase (K01188): Arabidopsis BGLU11, BGLU40, BGLU1, BGLU4, BGLU5, BGLU6, BGLU21, BGLU22, ATA27, BGLU14, BGLU33, BGLU15, BGLU28, BGLU29, BGLU17, PEN2, BGLU25, PYK10, BGLU19, AT3G47050, BGLU27, BGLU16, DIN2, BGLU7, BGLU8, BGLU3, BGLU9, BGLU10, BGLU2, BGLU31, BGLU32, BGLU24, BGLU42, BGLU12, BGLU13, BGLU41
  beta-glucosidase (bglX, K05349): Arabidopsis AT3G47000, AT3G47010, AT3G47040, AT5G04885, AT5G20940, AT5G20950; E. coli bglX
  beta-glucosidase (bglB, K05350): human GBA3; Arabidopsis BGLU45, BGLU46, BGLU43, BGLU44, BGLU47
  amygdalin beta-glucosidase (AH, K13031)

[Cross-references]
  RHEA: 14180
